α-diglucosyldiacylglycerol biosynthesis (MetaCyc pathway)

4 reactions in ModelSEED biochemistry, ordered through shared intermediates.

1. 1,2-Diacyl-sn-glycerol + UDP-GLUCOSE <=> UDP + H+ + CPD-168
  UDP-glucose-diacylglycerol glucosyltransferase, rxn17534; EC 2.4.1.157
2. 12-DIACYL-3-O-ALPHA-D-GLUCOPYRANOSYL- + UDP-GLUCOSE <=> UDP + H+ + 12-DIACYL-3-O-ALPHA-D-GLUCOPYRANOSYL1
  UDP-glucose:1,2-diacyl-3-O-(alpha-D-glucopyranosyl)-sn-glycerol (1->2) glucosyltransferase, rxn17561; EC 2.4.1.208
3. UDP-glucose + 1,2-Diacyl-sn-glycerol <=> UDP + H+ + 1,2-Diacyl-3-O-(alpha-D-glucopyranosyl)-sn-glycerol
  unnamed reaction, rxn41394; EC 2.4.1.337
4. UDP-glucose + 1,2-Diacyl-3-O-(alpha-D-glucopyranosyl)-sn-glycerol <=> UDP + H+ + 12-DIACYL-3-O-ALPHA-D-GLUCOPYRANOSYL1
  unnamed reaction, rxn46305; EC 2.4.1.208

Classes: Glycolipid Biosynthesis; Fatty Acid and Lipid Biosynthesis